MIBiG BGC0002458: alazopeptin

Organism: Streptacidiphilus griseoplanus (NCBI taxon 66896)
Biosynthetic class: NRPS, Type I
Locus: LC593326.1, positions 3180-8262. Evidence linking the locus to the compound: Heterologous expression
Annotation: completeness unknown, quality questionable.

Compounds
- alazopeptin: SMILES C=CCNC(CCC(=O)C=[N+]=[N-])C(=O)NC(CCC(=O)C=[N+]=[N-])C(=O)O; database ids npatlas:NPA033438

Genes, in cluster order
- azpD (BCN13466.1; 478 aa, - strand): nitrosuccinate lyase. predicted role: biosynthetic, additional
- azpE (BCN13467.1; 653 aa, - strand): aspartate monooxygenase
- azpR (BCN13468.1; 472 aa, + strand): DNA-binding domain/PLP-dependent aminotransferase. predicted role: biosynthetic, additional; domain order Aminotran_1_2

References: PMID 33624374, doi:10.1002/anie.202100462